Proposed model summarizing the findings of this study
The effects of insulin and insulin-like growth factor I on amyloid precursor protein phosphorylation in in vitro and in vivo models of Alzheimer’s disease. Bhumsoo Kim, et al. Neurobiol Dis. ;132:104541-104541. PMC6834902, F5

Proposed model summarizing the findings of this study. Under normal conditions, both insulin and IGF-I reduce APP phosphorylation through an Akt-mediated pathway. In IR, the PI3-K/Akt pathway is compromised, leading to an almost complete inhibition of the insulin-mediated reduction in APP phosphorylation. IGF-I still is able to reduce APP phosphorylation under IR conditions, but its effect is greatly reduced.

Automatic matches of the figure's words to Homo sapiens gene names (unchecked): AKT2, AKT3, AKT1, APP, IGF1, IAPP
